One subsystem of OptFlux repository model iNL895, a genome-scale metabolic model of Yarrowia lipolytica: 520 reactions and 286 genes (part 1 of 3).
The model file names no subsystems; reactions are grouped by the subsystem or pathway that their identifiers have in BiGG, VMH, KEGG or MetaCyc, so a group may be only a fragment of its pathway.

1. 1,3-beta-glucan synthase
   UDP-D-glucose [cytoplasm] -> (1->3)-beta-D-glucan [cell envelope] + H+ [cytoplasm] + UDP [cytoplasm]
   Genes: YALI0E21021g

2. (1->3)-beta-D-glucan transport
   (1->3)-beta-D-glucan [cell envelope] <-> (1->3)-beta-D-glucan [cytoplasm]

3. 1,6-beta-glucan synthase
   UDP-D-glucose [cytoplasm] -> (1->6)-beta-D-glucan [cell envelope] + H+ [cytoplasm] + UDP [cytoplasm]
   Genes: YALI0C14190g

4. (1->6)-beta-D-glucan transport
   (1->6)-beta-D-glucan [cell envelope] <-> (1->6)-beta-D-glucan [cytoplasm]

5. ATP synthase
   ADP [mitochondrion] + 3 H+ [cytoplasm] + phosphate [mitochondrion] -> ATP [mitochondrion] + 2 H+ [mitochondrion] + H2O [mitochondrion]
   Genes: NP_075432 and NP_075433 and NP_075437 and YALI0F03179g and YALI0F02893g and YALI0D22022g and YALI0D12584g and YALI0D11814g and YALI0B06831g and YALI0F04774g and YALI0B03982g and YALI0D17490g and YALI0F20306g and (YALI0E32164g or YALI0B21527g)

6. ATPase, cytosolic
   ATP [cytoplasm] + H2O [cytoplasm] -> ADP [cytoplasm] + H+ [extracellular] + phosphate [cytoplasm]
   Genes: YALI0B22066g

7. chitin deacetylase
   chitin [cytoplasm] + H2O [cytoplasm] -> acetate [cytoplasm] + chitosan [cell envelope] + H+ [cytoplasm]
   Genes: YALI0F30833g

8. acetate transport
   acetate [cytoplasm] <-> acetate [nucleus]

9. acetate transport
   acetate [extracellular] + H+ [extracellular] <-> acetate [cytoplasm] + H+ [cytoplasm]
   Genes: YALI0E04312g

10. acetate transport
   acetate [cytoplasm] <-> acetate [mitochondrion]
   Evidence: PMID 18846089

11. acetate transport
   acetate [extracellular] <-> acetate [cytoplasm]
   Genes: YALI0C23617g

12. dihydoorotic acid (ubiquinone-6)
   (S)-dihydroorotate [cytoplasm] + ubiquinone-6 [mitochondrion] -> orotate [cytoplasm] + ubiquinol-6 [mitochondrion]
   Genes: YALI0D18920g

13. dolichyl-phosphate D-mannosyltransferase
   dolichyl phosphate [cytoplasm] + GDP-alpha-D-mannose [cytoplasm] -> dolichyl D-mannosyl phosphate [endoplasmic reticulum] + GDP [cytoplasm]
   Genes: YALI0D06281g

14. GPI-anchor assembly, step 10, GPI-modification of newly synthesised protein
   6-[6-(2-aminoethylphosphoryl)-alpha-mannosyl-(1->6)-2-(2-aminoethylphosphoryl)-alpha-mannosyl-(1->6)-alpha-2-(2-aminoethylphosphoryl)mannosyl-(1->4)-alpha-glucosaminyl]-O-acyl-1-phosphatidyl-1D-myo-inositol [endoplasmic reticulum] + protein with GPI signal [endoplasmic reticulum membrane] <-> glycan G13045 [endoplasmic reticulum]
   Genes: YALI0F07733g and YALI0D12749g and YALI0B20746g and YALI0A08536g and YALI0E17017g

15. lipid phosphate phosphatase
   1,2-diacylglycerol 3-diphosphate [cell envelope] + H2O [cytoplasm] -> 2 H+ [cell envelope] + phosphate [cytoplasm] + phosphatidate [cell envelope]
   Genes: YALI0B14531g

16. phosphatidate transport
   phosphatidate [cell envelope] <-> phosphatidate [cytoplasm]

17. phosphatidate transport
   phosphatidate [cytoplasm] <-> phosphatidate [mitochondrion]
   Evidence: PMID 19321003

18. phosphatidate transport
   phosphatidate [endoplasmic reticulum] <-> phosphatidate [cytoplasm]

19. NADH dehydrogenase, cytosolic/mitochondrial
   H+ [cytoplasm] + NADH [cytoplasm] + ubiquinone-6 [mitochondrion] -> NAD [cytoplasm] + ubiquinol-6 [mitochondrion]
   Genes: YALI0F25135g

20. NADH:ubiquinone oxidoreductase
   2.5 H+ [mitochondrion] + NADH [mitochondrion] + ubiquinone-6 [mitochondrion] -> 1.5 H+ [cytoplasm] + NAD [mitochondrion] + ubiquinol-6 [mitochondrion]
   Genes: YALI0F25135g

21. OSH5 endoplasmic reticulum to cytoplasm
   oxysterol [endoplasmic reticulum] + HES1 [cytoplasm] <-> HES1:oxysterol [cytoplasm]
   Genes: YALI0C11693g
   Evidence: PMID 17434796

22. palmitoylation of Ras(CaaX) proteins
   palmitoyl-CoA [cytoplasm] + Ras protein with CaaX motif at C terminal, a=aliphatic residue, X=any residue [endoplasmic reticulum] <-> coenzyme A [endoplasmic reticulum] + palmitoylated Ras protein [endoplasmic reticulum]
   Genes: YALI0E02827g and YALI0D21670g

23. palmitoylation of YEL013W
   palmitoyl-CoA [vacuole] + VAC8 [vacuolar membrane] <-> palmitoylated YEL013W [vacuolar membrane]
   Genes: YALI0E23177g and YALI0E13992g

24. phosphatidylinositol synthase
   CDP-diacylglycerol [cell envelope] + myo-inositol [cell envelope] <-> 1-phosphatidyl-1D-myo-inositol [cell envelope] + CMP [cytoplasm] + 2 H+ [cell envelope]
   Genes: YALI0F20328g

25. polyphosphatidylinositol phosphatase
   1-phosphatidyl-1D-myo-inositol 3-phosphate [cell envelope] + H2O [cytoplasm] <-> 1-phosphatidyl-1D-myo-inositol [cell envelope] + 2 H+ [cell envelope] + phosphate [cytoplasm]
   Genes: YALI0D06413g

26. polyphosphatidylinositol phosphatase
   1-phosphatidyl-1D-myo-inositol 4-phosphate [cell envelope] + H2O [cytoplasm] <-> 1-phosphatidyl-1D-myo-inositol [cell envelope] + 2 H+ [cell envelope] + phosphate [cytoplasm]
   Genes: YALI0D06413g

27. phosphatidylinositol 4-kinase
   1-phosphatidyl-1D-myo-inositol [cell envelope] + ATP [cytoplasm] -> 1-phosphatidyl-1D-myo-inositol 4-phosphate [cell envelope] + ADP [cytoplasm]
   Genes: YALI0A02453g or YALI0E28153g

28. phosphatidylinositol 4,5-bisphosphate 5-phosphatase
   1-phosphatidyl-1D-myo-inositol 4,5-bisphosphate [cell envelope] + H2O [cytoplasm] <-> 1-phosphatidyl-1D-myo-inositol 4-phosphate [cell envelope] + 2 H+ [cell envelope] + phosphate [cytoplasm]
   Genes: YALI0D06413g

29. type II phosphatidylinositol 4-kinase
   ATP [cytoplasm] + phosphatidylinositol [cell envelope] <-> 1-phosphatidyl-1D-myo-inositol 4-phosphate [cell envelope] + ADP [cytoplasm]
   Genes: YALI0A02453g

30. phosphatidylinositol-4-phosphate 5-kinase
   1-phosphatidyl-1D-myo-inositol 4-phosphate [cell envelope] + ATP [cytoplasm] -> 1-phosphatidyl-1D-myo-inositol 4,5-bisphosphate [cell envelope] + ADP [cytoplasm]
   Genes: YALI0F23573g

31. PI4,5P2:YIL105C binding to TORC2 at plasma membrane
   1D-myo-inositol 4,5-bisphosphate:SLM1 [cytoplasm] + AVO1:AVO2:BIT61:LST8:TOR2:TSC11 [cell envelope] <-> 1D-myo-inositol 4,5-bisphosphate:AVO1:AVO2:BIT61:LST8:SLM1:TOR2:TSC11 [cell envelope]
   Evidence: PMID 15689497

32. PI4,5P2:YNL047C binding to TORC2 at plasma membrane
   1D-myo-inositol 4,5-bisphosphate:SLM2 [cytoplasm] + AVO1:AVO2:BIT61:LST8:TOR2:TSC11 [cell envelope] <-> 1D-myo-inositol 4,5-bisphosphate:AVO1:AVO2:BIT61:LST8:SLM2:TOR2:TSC11 [cell envelope]
   Evidence: PMID 15689497

33. Pib1-Ptdins(3)P binding
   1-phosphatidyl-1D-myo-inositol 3-phosphate [vacuole] + PIB1 [vacuolar membrane] <-> PIB1:phosphatidylinositol 3-phosphate [vacuole]
   Genes: YALI0D15510g
   Evidence: PMID 11526110

34. taurcholate via ABC system
   ATP [vacuole] + taurocholic acid [cytoplasm] + H2O [vacuole] -> ADP [vacuole] + H+ [vacuole] + phosphate [vacuole] + taurocholic acid [vacuole]
   Genes: YALI0E14234g

35. (R,R)-butanediol transport
   (R,R)-2,3-butanediol [cytoplasm] <-> (R,R)-2,3-butanediol [extracellular]
   Evidence: PMID 10938079

36. 1-phosphatidyl-1D-myo-inositol 4,5-bisphosphate transport
   1-phosphatidyl-1D-myo-inositol 4,5-bisphosphate [cytoplasm] <-> 1-phosphatidyl-1D-myo-inositol 4,5-bisphosphate [nucleus]

37. 1-phosphatidyl-1D-myo-inositol 4-phosphate transport
   1-phosphatidyl-1D-myo-inositol 4-phosphate [cytoplasm] <-> 1-phosphatidyl-1D-myo-inositol 4-phosphate [nucleus]
   Evidence: PMID 19321003

38. 1-phosphatidyl-1D-myo-inositol transport
   1-phosphatidyl-1D-myo-inositol [mitochondrion] <-> 1-phosphatidyl-1D-myo-inositol [cytoplasm]

39. 1-phosphatidyl-1D-myo-inositol transport
   1-phosphatidyl-1D-myo-inositol [cytoplasm] <-> 1-phosphatidyl-1D-myo-inositol [nucleus]
   Evidence: PMID 19321003

40. 1D-myo-inositol 1,3,4,5,6-pentakisphosphate diffusion
   myo-inositol 1,3,4,5,6-pentakisphosphate [cytoplasm] <-> myo-inositol 1,3,4,5,6-pentakisphosphate [nucleus]

41. 1D-myo-inositol 1-phosphate transport
   1D-myo-inositol 1-phosphate [cytoplasm] <-> 1D-myo-inositol 1-phosphate [Golgi]

42. 2-dehydro-3-deoxy-D-arabino-heptonate7-phohsphate transport
   7-phospho-2-dehydro-3-deoxy-D-arabino-heptonic acid [cytoplasm] <-> 7-phospho-2-dehydro-3-deoxy-D-arabino-heptonic acid [mitochondrion]
   Evidence: PMID 18846089

43. 2-dehydropantoate transport
   2-dehydropantoate [cytoplasm] <-> 2-dehydropantoate [mitochondrion]
   Evidence: PMID 18846089

44. 2-hydroxybutyrate transport
   2-hydroxybutyric acid [extracellular] + H+ [extracellular] <-> 2-hydroxybutyric acid [cytoplasm] + H+ [cytoplasm]
   Evidence: PMID 18846089

45. 2-isopropylmalate transport
   2-isopropylmalate [cytoplasm] <-> 2-isopropylmalate [extracellular]
   Evidence: PMID 18846089

46. 2-isopropylmalate transport
   2-isopropylmalate [cytoplasm] <-> 2-isopropylmalate [mitochondrion]
   Evidence: PMID 18846089

47. 2-methyl-1-butanol transport
   2-methylbutanol [cytoplasm] <-> 2-methylbutanol [extracellular]
   Evidence: PMID 18846089

48. 2-methyl-1-butanol transport
   2-methylbutanol [cytoplasm] <-> 2-methylbutanol [mitochondrion]
   Evidence: PMID 18846089

49. 2-methylbutanal transport
   2-methylbutanal [cytoplasm] <-> 2-methylbutanal [extracellular]
   Evidence: PMID 18846089

50. 2-methylbutanal transport
   2-methylbutanal [cytoplasm] <-> 2-methylbutanal [mitochondrion]
   Evidence: PMID 18846089

51. 2-methylbutyl transport
   2-methylbutyl acetate [cytoplasm] -> 2-methylbutyl acetate [extracellular]
   Evidence: PMID 10653746

52. 2-methylpropanal transport
   isobutyraldehyde [cytoplasm] <-> isobutyraldehyde [extracellular]
   Evidence: PMID 18846089

53. 2-methylpropanal transport
   isobutyraldehyde [cytoplasm] <-> isobutyraldehyde [mitochondrion]
   Evidence: PMID 18846089

54. 2-oxobutanoate transporter
   2-oxobutanoate [cytoplasm] <-> 2-oxobutanoate [mitochondrion]
   Evidence: PMID 18846089

55. 2-phenylethanol transport
   2-phenylethanol [extracellular] <-> 2-phenylethanol [cytoplasm]
   Evidence: PMID 18846089

56. 2-phenylethanol transport
   2-phenylethanol [mitochondrion] <-> 2-phenylethanol [cytoplasm]
   Evidence: PMID 18846089

57. 3-(4-hydroxyphenyl)pyruvate transport
   3-(4-hydroxyphenyl)pyruvate [cytoplasm] + H+ [cytoplasm] <-> 3-(4-hydroxyphenyl)pyruvate [mitochondrion] + H+ [mitochondrion]
   Evidence: PMID 18846089

58. 3-(4-hydroxyphenyl)pyruvate transport
   3-(4-hydroxyphenyl)pyruvate [cytoplasm] + H+ [cytoplasm] <-> 3-(4-hydroxyphenyl)pyruvate [peroxisome] + H+ [peroxisome]
   Evidence: PMID 18846089

59. 3-carboxy-4-methyl-2-oxopentanoate transport
   (2S)-2-isopropyl-3-oxosuccinate(2-) [cytoplasm] <-> (2S)-2-isopropyl-3-oxosuccinate(2-) [mitochondrion]
   Evidence: PMID 18846089

60. 3-hexaprenyl-4,5-dihydroxybenzoate transport
   3-hexaprenyl-4,5-dihydroxybenzoic acid [cytoplasm] <-> 3-hexaprenyl-4,5-dihydroxybenzoic acid [mitochondrion]
   Evidence: PMID 11583838

61. 3-methyl-2-oxopentanoate transport
   3-methyl-2-oxobutanoate [cytoplasm] <-> 3-methyl-2-oxobutanoate [mitochondrion]
   Evidence: PMID 18846089

62. 3-methyl-oxopentanoate trasport
   (S)-3-methyl-2-oxopentanoate [extracellular] <-> (S)-3-methyl-2-oxopentanoate [cytoplasm]
   Evidence: PMID 18846089

63. 3-methyl-2-oxopentanoate transport
   (S)-3-methyl-2-oxopentanoate [cytoplasm] <-> (S)-3-methyl-2-oxopentanoate [mitochondrion]
   Evidence: PMID 18846089

64. 3-methylbutanal transport
   3-methylbutanal [cytoplasm] <-> 3-methylbutanal [extracellular]
   Evidence: PMID 18846089

65. 3-methylbutanal transport
   3-methylbutanal [cytoplasm] <-> 3-methylbutanal [mitochondrion]
   Evidence: PMID 18846089

66. 3-octaprenyl-4-hydroxybenzoate transport
   3-hexaprenyl-4-hydroxybenzoic acid [cytoplasm] <-> 3-hexaprenyl-4-hydroxybenzoic acid [mitochondrion]
   Evidence: PMID 18846089

67. 4-aminobenzoate transport
   4-aminobenzoate [cytoplasm] <-> 4-aminobenzoate [extracellular]
   Evidence: PMID 18846089

68. 4-aminobenzoate transport
   4-aminobenzoate [cytoplasm] <-> 4-aminobenzoate [mitochondrion]
   Evidence: PMID 18846089

69. 4-aminobutyrate transport
   gamma-aminobutyrate [extracellular] + H+ [extracellular] <-> gamma-aminobutyrate [cytoplasm] + H+ [cytoplasm]
   Genes: YALI0A07579g or YALI0E07205g or YALI0D15422g or YALI0B09537g or YALI0F01078g or YALI0D17688g or YALI0A03135g or YALI0A19558g or YALI0D00495g

70. 4-aminobutyrate transport
   gamma-aminobutyrate [cytoplasm] <-> gamma-aminobutyrate [mitochondrion]
   Evidence: PMID 18846089

71. 4-hydroxy-2-oxoglutarate transport
   4-hydroxy-2-oxoglutarate(2-) [cytoplasm] <-> 4-hydroxy-2-oxoglutarate(2-) [mitochondrion]
   Evidence: PMID 18846089

72. 4-hydroxy-2-oxoglutarate transport
   4-hydroxy-2-oxoglutarate(2-) [cytoplasm] <-> 4-hydroxy-2-oxoglutarate(2-) [peroxisome]
   Evidence: PMID 18846089

73. 4-hydroxybenzoate transport
   4-hydroxybenzoate [cytoplasm] <-> 4-hydroxybenzoate [mitochondrion]
   Evidence: PMID 18846089

74. 5-aminolevulinate transport
   5-aminolevulinate [extracellular] + H+ [extracellular] -> 5-aminolevulinate [cytoplasm] + H+ [cytoplasm]
   Genes: YALI0F01078g or YALI0A07579g or YALI0E07205g or YALI0D17688g or YALI0A03135g or YALI0A19558g or YALI0D00495g

75. 5-aminolevulinate transport
   5-aminolevulinate [cytoplasm] <-> 5-aminolevulinate [mitochondrion]
   Evidence: PMID 18846089

76. 6-phospho-D-glucono-1,5-lactone transport
   6-O-phosphono-D-glucono-1,5-lactone [cytoplasm] <-> 6-O-phosphono-D-glucono-1,5-lactone [endoplasmic reticulum]
   Evidence: PMID 18846089

77. 7,8-diaminononanoate transport
   7,8-diaminononanoate [extracellular] + H+ [extracellular] <-> 7,8-diaminononanoate [cytoplasm] + H+ [cytoplasm]
   Evidence: PMID 18846089

78. 8-Amino-7-oxononanoate transport
   8-amino-7-oxononanoate [extracellular] + H+ [extracellular] <-> 8-amino-7-oxononanoate [cytoplasm] + H+ [cytoplasm]
   Genes: YALI0F01078g or YALI0A19558g or YALI0E07205g or YALI0D17688g or YALI0A03135g or YALI0D00495g or YALI0E18139g or YALI0A07579g

79. acetaldehyde transport
   acetaldehyde [mitochondrion] <-> acetaldehyde [cytoplasm]
   Evidence: PMID 18846089

80. acetaldehyde transport
   acetaldehyde [extracellular] <-> acetaldehyde [cytoplasm]
   Evidence: PMID 18846089

81. acetic ester transport
   ethyl acetate [cytoplasm] -> ethyl acetate [extracellular]
   Evidence: PMID 10653746

82. acetyl-CoA transport
   acetyl-CoA [cytoplasm] <-> acetyl-CoA [nucleus]
   Evidence: PMID 18846089

83. acetylcarnitine transport
   O-acetylcarnitine [peroxisome] -> O-acetylcarnitine [cytoplasm]
   Evidence: PMID 18846089

84. carnithine-acetylcarnithine carrier
   (R)-carnitine [mitochondrion] + O-acetylcarnitine [cytoplasm] -> (R)-carnitine [cytoplasm] + O-acetylcarnitine [mitochondrion]
   Genes: YALI0C02431g

85. carnitine transport
   (R)-carnitine [cytoplasm] -> (R)-carnitine [peroxisome]
   Evidence: PMID 18846089

86. carnitine-acetylcarnitine carrier
   (R)-carnitine [cytoplasm] + O-acetylcarnitine [peroxisome] -> (R)-carnitine [peroxisome] + O-acetylcarnitine [cytoplasm]
   Evidence: PMID 18846089

87. O-acetylcarnintine transport into mitochondria
   O-acetylcarnitine [cytoplasm] -> O-acetylcarnitine [mitochondrion]
   Evidence: PMID 18846089

88. L-carnitine transport
   (R)-carnitine [extracellular] <-> (R)-carnitine [cytoplasm]
   Genes: YALI0C07678g

89. adenine transport
   adenine [extracellular] + H+ [extracellular] -> adenine [cytoplasm] + H+ [cytoplasm]
   Genes: YALI0D07392g or YALI0F30569g

90. adenine transport
   adenine [cytoplasm] <-> adenine [mitochondrion]
   Evidence: PMID 18846089

91. adenosine transport
   adenosine [extracellular] + H+ [extracellular] -> adenosine [cytoplasm] + H+ [cytoplasm]
   Genes: YALI0C23342g

92. ADP transport
   ADP [cytoplasm] <-> ADP [nucleus]

93. ADP transport
   ADP [cytoplasm] <-> ADP [endoplasmic reticulum]

94. ADP/ATP transporter
   ADP [cytoplasm] + ATP [mitochondrion] + H+ [cytoplasm] -> ADP [mitochondrion] + ATP [cytoplasm] + H+ [mitochondrion]
   Genes: YALI0D08228g or YALI0A10659g

95. ADP/ATP transporter
   ADP [peroxisome] + ATP [cytoplasm] + H+ [peroxisome] -> ADP [cytoplasm] + ATP [peroxisome] + H+ [cytoplasm]
   Genes: YALI0E03058g

96. ADPribose diffusion
   ADP-ribose [cytoplasm] <-> ADP-ribose [nucleus]

97. allantoate uniport
   allantoate [extracellular] -> allantoate [cytoplasm]
   Genes: YALI0C13574g or YALI0D13970g or YALI0D05819g or YALI0F16423g or YALI0C16907g

98. allantoin uniport
   allantoin [extracellular] -> allantoin [cytoplasm]
   Genes: YALI0D05621g

99. ammonia transport
   ammonium [cytoplasm] <-> ammonium [nucleus]
   Evidence: PMID 18846089

100. ammonia transport
   ammonium [extracellular] <-> ammonium [cytoplasm]
   Genes: YALI0E27203g or YALI0F12925g or YALI0C23298g or YALI0C23617g or YALI0A19228g or YALI0F16896g or YALI0A02244g or YALI0B13794g

101. AMP transport
   AMP [cytoplasm] <-> AMP [peroxisome]

102. AMP transport
   AMP [nucleus] <-> AMP [cytoplasm]
   Evidence: PMID 18846089

103. AMP/ATP transporter
   AMP [peroxisome] + ATP [cytoplasm] + H+ [peroxisome] -> AMP [cytoplasm] + ATP [peroxisome] + H+ [cytoplasm]
   Genes: YALI0E03058g

104. ATP diffusion
   ATP [cytoplasm] <-> ATP [nucleus]

105. ATP transport
   ATP [cytoplasm] <-> ATP [endoplasmic reticulum]

106. ATP transport
   ATP [cytoplasm] <-> ATP [peroxisome]

107. bicarbonate transport
   bicarbonate [cytoplasm] <-> bicarbonate [nucleus]
   Evidence: PMID 18846089

108. biotin uptake
   biotin [extracellular] + H+ [extracellular] -> biotin [cytoplasm] + H+ [cytoplasm]
   Genes: YALI0F13607g or YALI0C17281g or YALI0C17303g or YALI0E35200g

109. CDP transport
   CDP [cytoplasm] <-> CDP [nucleus]
   Evidence: PMID 18846089

110. ceramide-2' (sphinganine:n-C24:0OH) transport
   ceramide-2' (C24) [endoplasmic reticulum] <-> ceramide-2' (C24) [Golgi]
   Evidence: PMID 12484746

111. ceramide-2' (sphinganine:n-C26:0OH) transport
   ceramide-2' (C26) [endoplasmic reticulum] <-> ceramide-2' (C26) [Golgi]
   Evidence: PMID 12484746

112. ceramide-3 (Phytosphingosine:n-C24:0OH) transport
   ceramide-3 (C24) [endoplasmic reticulum] <-> ceramide-3 (C24) [Golgi]
   Evidence: PMID 12484746

113. ceramide-3 (Phytosphingosine:n-C26:0OH) transport
   ceramide-3 (C26) [endoplasmic reticulum] <-> ceramide-3 (C26) [Golgi]
   Evidence: PMID 12484746

114. choline transport
   choline [extracellular] + H+ [extracellular] -> choline [cytoplasm] + H+ [cytoplasm]
   Genes: YALI0A18183g

115. choline transport
   choline [cell envelope] <-> choline [cytoplasm]

116. citrate transport
   citrate(3-) [extracellular] + H+ [extracellular] <-> citrate(3-) [cytoplasm] + H+ [cytoplasm]
   Evidence: PMID 18846089

117. citrate transport
   (S)-malate [mitochondrion] + citrate(3-) [cytoplasm] <-> (S)-malate [cytoplasm] + citrate(3-) [mitochondrion]
   Genes: YALI0F26323g

118. alpha-ketoglutarate/malate transporter
   (S)-malate [extracellular] + 2-oxoglutarate [cytoplasm] <-> (S)-malate [cytoplasm] + 2-oxoglutarate [extracellular]
   Evidence: PMID 18846089

119. citrate/malate antiport
   (S)-malate [cytoplasm] + citrate(3-) [peroxisome] <-> (S)-malate [peroxisome] + citrate(3-) [cytoplasm]
   Evidence: PMID 18846089

120. malate/oxaloacetate shuttle
   (S)-malate [peroxisome] + oxaloacetate(2-) [cytoplasm] <-> (S)-malate [cytoplasm] + oxaloacetate(2-) [peroxisome]
   Evidence: PMID 18846089

121. L-malate transport
   (S)-malate [extracellular] + H+ [extracellular] <-> (S)-malate [cytoplasm] + H+ [cytoplasm]
   Evidence: PMID 18846089

122. malate transport
   (S)-malate [cytoplasm] + phosphate [mitochondrion] <-> (S)-malate [mitochondrion] + phosphate [cytoplasm]
   Genes: YALI0B03344g

123. citrate transport
   citrate(3-) [cytoplasm] + phosphoenolpyruvate [mitochondrion] <-> citrate(3-) [mitochondrion] + phosphoenolpyruvate [cytoplasm]
   Genes: YALI0F26323g

124. citrate transport
   citrate(3-) [cytoplasm] + isocitrate(3-) [mitochondrion] <-> citrate(3-) [mitochondrion] + isocitrate(3-) [cytoplasm]
   Genes: YALI0F26323g

125. AKG transporter, mitochonrial
   2-oxoglutarate [cytoplasm] + citrate(3-) [mitochondrion] <-> 2-oxoglutarate [mitochondrion] + citrate(3-) [cytoplasm]
   Genes: YALI0B10736g

126. 2-oxoadipate and 2-oxoglutarate transport
   2-oxoadipic acid [cytoplasm] + 2-oxoglutarate [mitochondrion] <-> 2-oxoadipic acid [mitochondrion] + 2-oxoglutarate [cytoplasm]
   Genes: YALI0D02629g

127. 2-oxoadipate transport
   2-oxoadipic acid [mitochondrion] -> 2-oxoadipic acid [cytoplasm]
   Evidence: PMID 18846089

128. 2-oxoglutarate transport
   2-oxoglutarate [cytoplasm] + H+ [cytoplasm] <-> 2-oxoglutarate [nucleus] + H+ [nucleus]
   Evidence: PMID 18846089

129. 2-oxoglutarate transport
   2-oxoglutarate [extracellular] + H+ [extracellular] <-> 2-oxoglutarate [cytoplasm] + H+ [cytoplasm]
   Evidence: PMID 18846089

130. AKG transporter, peroxisome
   2-oxoglutarate [cytoplasm] <-> 2-oxoglutarate [peroxisome]
   Evidence: PMID 18846089

131. citrate/isocitrate antiport
   citrate(3-) [cytoplasm] + isocitrate(3-) [peroxisome] <-> citrate(3-) [peroxisome] + isocitrate(3-) [cytoplasm]
   Evidence: PMID 18846089

132. CMP transport
   CMP [cytoplasm] <-> CMP [mitochondrion]
   Genes: YALI0F05500g

133. CO2 transport
   carbon dioxide [cytoplasm] <-> carbon dioxide [endoplasmic reticulum]

134. CO2 transport
   carbon dioxide [cytoplasm] <-> carbon dioxide [Golgi]
   Evidence: PMID 19321003

135. CO2 transport
   carbon dioxide [cytoplasm] <-> carbon dioxide [vacuole]
   Evidence: PMID 19321003

136. CO2 transport
   carbon dioxide [nucleus] <-> carbon dioxide [cytoplasm]
   Evidence: PMID 18846089

137. CO2 transport
   carbon dioxide [cytoplasm] <-> carbon dioxide [peroxisome]
   Evidence: PMID 18846089

138. CO2 transport
   carbon dioxide [cytoplasm] <-> carbon dioxide [mitochondrion]
   Evidence: PMID 18846089

139. CO2 transport
   carbon dioxide [extracellular] <-> carbon dioxide [cytoplasm]
   Evidence: PMID 18846089

140. coenzyme A transport
   coenzyme A [cytoplasm] -> coenzyme A [mitochondrion]
   Genes: YALI0F15433g

141. coenzyme A transport
   coenzyme A [cytoplasm] <-> coenzyme A [endoplasmic reticulum]

142. coenzyme A transport
   coenzyme A [cytoplasm] <-> coenzyme A [nucleus]
   Evidence: PMID 18846089

143. CTP transport
   CTP [cytoplasm] <-> CTP [mitochondrion]
   Genes: YALI0F05500g

144. CTP/CMP antiport
   CMP [mitochondrion] + CTP [cytoplasm] + 2 H+ [cytoplasm] -> CMP [cytoplasm] + CTP [mitochondrion] + 2 H+ [mitochondrion]
   Genes: YALI0F05500g

145. cytidine transport
   cytidine [extracellular] + H+ [extracellular] -> cytidine [cytoplasm] + H+ [cytoplasm]
   Genes: YALI0C23342g

146. cytosine transport
   cytosine [extracellular] + H+ [extracellular] -> cytosine [cytoplasm] + H+ [cytoplasm]
   Genes: YALI0D07392g or YALI0F30569g

147. D-arabinose transport
   D-arabinose [extracellular] <-> D-arabinose [cytoplasm]
   Evidence: PMID 18846089

148. D-erythrose 4-phosphate transport
   D-erythrose 4-phosphate(2-) [cytoplasm] <-> D-erythrose 4-phosphate(2-) [mitochondrion]
   Evidence: PMID 18846089

149. D-fructose transport
   D-fructose [extracellular] + H+ [extracellular] -> D-fructose [cytoplasm] + H+ [cytoplasm]
   Genes: YALI0D00132g or YALI0D01111g or YALI0D18876g or YALI0B01342g or YALI0E23287g or YALI0B00396g or YALI0A01958g or YALI0A08998g or YALI0F23903g or YALI0C16522g or YALI0C06424g or YALI0D00363g or YALI0F06776g or YALI0F19184g or YALI0E20427g or YALI0A14212g or YALI0F25553g or YALI0C04730g or YALI0F18084g or YALI0B06391g or YALI0B21230g or YALI0C08943g or YALI0B17138g

150. D-galactose transport
   D-galactose [extracellular] + H+ [extracellular] -> D-galactose [cytoplasm] + H+ [cytoplasm]
   Genes: YALI0D00132g or YALI0D01111g or YALI0D18876g or YALI0B01342g or YALI0E23287g or YALI0B00396g or YALI0A01958g or YALI0A08998g or YALI0F23903g or YALI0C16522g or YALI0C06424g or YALI0D00363g or YALI0F06776g or YALI0F19184g or YALI0E20427g or YALI0A14212g or YALI0F25553g or YALI0C04730g or YALI0F18084g or YALI0B06391g or YALI0B21230g or YALI0C08943g or YALI0B17138g

151. D-glucosamine 6-phosphate uniport
   alpha-D-glucosamine 6-phosphate [extracellular] <-> alpha-D-glucosamine 6-phosphate [cytoplasm]
   Evidence: PMID 18846089

152. D-lactate transport
   (R)-lactate [extracellular] + H+ [extracellular] <-> (R)-lactate [cytoplasm] + H+ [cytoplasm]
   Genes: YALI0C21406g or YALI0B19470g or YALI0C15488g or YALI0D24607g or YALI0E32901g or YALI0D20108g

153. (R)-lactate:ferricytochrome-c 2-oxidoreductase
   (R)-lactate [cytoplasm] + 2 ferricytochrome c [mitochondrion] -> 2 ferrocytochrome c [mitochondrion] + pyruvate [cytoplasm]
   Genes: YALI0D09273g and (YALI0E03212g or YALI0C06446g)

154. ferrocytochrome-c:oxygen oxidoreductase
   4 ferrocytochrome c [mitochondrion] + 2 H+ [mitochondrion] + oxygen [mitochondrion] -> 4 ferricytochrome c [mitochondrion] + 2 H+ [cytoplasm] + 2 H2O [mitochondrion]
   Genes: YALI0D18568g and NP_075438 and NP_075434 and YALI0F04114g and YALI0E19723g and YALI0F03201g and YALI0E10144g and YALI0E16709g and YALI0F04103g and YALI0E12628g and YALI0D09273g and YALI0F03567g

155. (S)-lactate:ferricytochrome-c 2-oxidoreductase
   (S)-lactate [cytoplasm] + 2 ferricytochrome c [mitochondrion] -> 2 ferrocytochrome c [mitochondrion] + pyruvate [cytoplasm]
   Genes: YALI0D09273g and YALI0E21307g

156. D-lactate/pyruvate antiport
   (R)-lactate [cytoplasm] + pyruvate [mitochondrion] <-> (R)-lactate [mitochondrion] + pyruvate [cytoplasm]
   Evidence: PMID 14871487

157. D-lactate transport
   (R)-lactate [cytoplasm] + H+ [cytoplasm] <-> (R)-lactate [mitochondrion] + H+ [mitochondrion]
   Evidence: PMID 14871487

158. pyruvate transport
   H+ [cytoplasm] + pyruvate [cytoplasm] <-> H+ [mitochondrion] + pyruvate [mitochondrion]
   Evidence: PMID 18846089

159. pyruvate transport
   H+ [cytoplasm] + pyruvate [cytoplasm] <-> H+ [peroxisome] + pyruvate [peroxisome]
   Evidence: PMID 19321003

160. ferrocytochrome-c:oxygen oxidoreductase
   2 ferricytochrome c [mitochondrion] + 1.5 H+ [mitochondrion] + ubiquinol-6 [mitochondrion] -> 2 ferrocytochrome c [mitochondrion] + 1.5 H+ [cytoplasm] + ubiquinone-6 [mitochondrion]
   Genes: NP_075443 and YALI0A14806g and YALI0E34037g and YALI0A02915g and YALI0F24673g and YALI0B01540g and YALI0C12210g and YALI0F01771g and YALI0A17468g and YALI0F08613g and YALI0D09273g

161. D-mannose transport
   D-mannose [extracellular] + H+ [extracellular] -> D-mannose [cytoplasm] + H+ [cytoplasm]
   Genes: YALI0D00132g or YALI0D01111g or YALI0D18876g or YALI0B01342g or YALI0E23287g or YALI0B00396g or YALI0A01958g or YALI0A08998g or YALI0F23903g or YALI0C16522g or YALI0C06424g or YALI0D00363g or YALI0F06776g or YALI0F19184g or YALI0E20427g or YALI0A14212g or YALI0F25553g or YALI0C04730g or YALI0F18084g or YALI0B06391g or YALI0B21230g or YALI0C08943g or YALI0B17138g

162. D-sorbitol transport
   D-glucitol [extracellular] <-> D-glucitol [cytoplasm]
   Evidence: PMID 18846089

163. D-xylose transport
   D-xylose [extracellular] <-> D-xylose [cytoplasm]
   Evidence: PMID 18846089

164. dADP transport
   dADP [cytoplasm] <-> dADP [nucleus]
   Evidence: PMID 18846089

165. dCDP transport
   dCDP [cytoplasm] <-> dCDP [nucleus]
   Evidence: PMID 18846089

166. deamino-NAD+ diffusion
   deamido-NAD(+) [cytoplasm] <-> deamido-NAD(+) [nucleus]

167. deoxyadenosine transport
   2'-deoxyadenosine [extracellular] + H+ [extracellular] -> 2'-deoxyadenosine [cytoplasm] + H+ [cytoplasm]
   Evidence: PMID 18846089

168. deoxycytidine transport
   deoxycytidine [extracellular] + H+ [extracellular] -> deoxycytidine [cytoplasm] + H+ [cytoplasm]
   Evidence: PMID 18846089

169. deoxyguanosine transport
   2'-deoxyguanosine [extracellular] + H+ [extracellular] -> 2'-deoxyguanosine [cytoplasm] + H+ [cytoplasm]
   Evidence: PMID 18846089

170. deoxyinosine transport
   2'-deoxyinosine [extracellular] + H+ [extracellular] -> 2'-deoxyinosine [cytoplasm] + H+ [cytoplasm]
   Evidence: PMID 18846089

171. deoxyuridine transport
   2'-deoxyuridine [extracellular] + H+ [extracellular] -> 2'-deoxyuridine [cytoplasm] + H+ [cytoplasm]
   Evidence: PMID 18846089

172. dGDP transport
   dGDP [cytoplasm] <-> dGDP [nucleus]
   Evidence: PMID 18846089

173. dhnpt transport
   7,8-dihydroneopterin [cytoplasm] <-> 7,8-dihydroneopterin [mitochondrion]
   Evidence: PMID 18846089

174. diglyceride transport
   diglyceride [cytoplasm] <-> diglyceride [nucleus]

175. dihydrofolate transport
   dihydrofolic acid [cytoplasm] <-> dihydrofolic acid [mitochondrion]
   Evidence: PMID 18846089

176. dihydropteroate transport
   7,8-dihydropteroate [cytoplasm] <-> 7,8-dihydropteroate [mitochondrion]
   Evidence: PMID 18846089

177. dihydroxyacetone phosphate transport
   dihydroxyacetone phosphate [mitochondrion] -> dihydroxyacetone phosphate [cytoplasm]
   Evidence: PMID 18846089

178. diphosphate transport
   pyrophosphate [cytoplasm] <-> pyrophosphate [peroxisome]

Subsystem: Transport